MNXR169963: reaction in the MetaNetX namespace

Reaction: reduced [flavodoxin] (MNXM1090175) + 6-carboxyhexanoyl-[ACP] (MNXM1091351) = oxidized [flavodoxin] (MNXM1090176) + 7-oxoheptanoyl-[ACP] (MNXM1090644) + H2O (WATER)
Not balanced or not checked.
Compounds:
- reduced [flavodoxin] (MNXM1090175; rheaG:10622)
- 6-carboxyhexanoyl-[ACP] (MNXM1091351; rheaG:9955)
- oxidized [flavodoxin] (MNXM1090176; rheaG:10623)
- 7-oxoheptanoyl-[ACP] (MNXM1090644; rheaG:13420)
- H2O (WATER; mnx:WATER), H2O, charge 0, SMILES [H]O[H]

The same reaction in each source database:
- Rhea 52984: 7-oxoheptanoyl-[ACP] + oxidized [flavodoxin] + H2O = 6-carboxyhexanoyl-[ACP] + reduced [flavodoxin]
